Complex: General transcription factor TFIIIB complex
Organism: Schizosaccharomyces pombe 972h-
Complex Portal accession: CPX-8904

Transcription factor complex required for Pol III transcription complex assembly which transcribes short noncoding RNA genes. Cooperates with TFIIIC (CPX-8903) to recruit Pol III to different types of gene promoters and form the preinitiation complex (PIC). Once assembled upstream of the start site, TFIIIB generates a significant DNA distortion of the class III gene promoter through the SPT15 and BDP1 subunits.

Gene Ontology: transcription by RNA polymerase III (GO:0006383); transcription factor TFIIIB complex (GO:0000126); RNA polymerase III general transcription initiation factor activity (GO:0000995); sequence-specific DNA binding (GO:0043565); sequence-specific DNA binding, bending (GO:0044374); RNA polymerase III preinitiation complex assembly (GO:0070898)

Components:
- bdp1 (Transcription factor TFIIIB component B'', UniProt O94481)
- tbp1 (TATA-box-binding protein, UniProt P17871)
- brf1 (Transcription factor IIIB 60 kDa subunit, UniProt Q9P6R0)

Evidence: biological system reconstruction evidence based on inference from background scientific knowledge used in manual assertion (ECO:0005547)
References: PMID 12682361